Organism: Homo sapiens
Source: Surfaceome, locational category of intercellular communication

Members (2771):
- , 113, ABCA1, ABCA12, ABCA13, ABCA3, ABCA4, ABCA6, ABCA7, ABCA8, ABCA9, ABCB1, ABCB11, ABCB4, ABCB5, ABCC1, ABCC10, ABCC11, ABCC12, ABCC2, ABCC3, ABCC4, ABCC5, ABCC9, ABCG2, ABCG4, ABCG5, ACE, ACE2, ACHE, ACKR1, ACKR2, ACKR3, ACKR4, ACP2, ACP4, ACVR1, ACVR1B, ACVR1C, ACVR2A, ACVR2B, ACVRL1, ADAM10, ADAM11, ADAM12, ADAM15, ADAM17, ADAM18, ADAM19, ADAM2
- ADAM20, ADAM21, ADAM22, ADAM23, ADAM28, ADAM29, ADAM30, ADAM32, ADAM33, ADAM7, ADAM8, ADAM9, ADCY2, ADCY3, ADCY5, ADCY6, ADCY7, ADCY9, ADCYAP1R1, ADGRA1, ADGRA2, ADGRA3, ADGRB1, ADGRB2, ADGRB3, ADGRD1, ADGRD2, ADGRE1, ADGRE2, ADGRE3, ADGRE4P, ADGRE5, ADGRF1, ADGRF2P, ADGRF3, ADGRF4, ADGRF5, ADGRG1, ADGRG2, ADGRG3, ADGRG4, ADGRG5, ADGRG6, ADGRG7, ADGRL1, ADGRL2, ADGRL3, ADGRL4, ADGRV1, ADIPOR2
- ADORA1, ADORA2A, ADORA2B, ADORA3, ADRA1A, ADRA1B, ADRA1D, ADRA2A, ADRA2B, ADRA2C, ADRB1, ADRB2, ADRB3, AGER, AGTR1, AGTR2, AJAP1, ALCAM, ALK, ALPG, ALPI, ALPL, ALPP, AMHR2, AMIGO1, AMIGO2, AMIGO3, AMN, ANKH, ANO1, ANO2, ANO3, ANO5, ANO6, ANO7, ANO9, ANPEP, ANTXR1, ANTXR2, ANTXRL, AOC3, APCDD1, APLNR, APLP1, APLP2, APP, AQP1, AQP10, AQP2, AQP4
- AQP5, AQP9, AREG, ARMH4, ART1, ART3, ART4, ASGR1, ASGR2, ASIC1, ASIC4, ASIC5, ASTN1, ASTN2, ATG9A, ATP13A2, ATP13A3, ATP13A5, ATP1A1, ATP1A2, ATP1A3, ATP1A4, ATP1B1, ATP1B2, ATP1B3, ATP2B2, ATP2B3, ATP2B4, ATP4B, ATP6V0A2, ATRAID, ATRN, ATRNL1, AVPR1A, AVPR1B, AVPR2, AXL, BACE1, BACE2, BAMBI, BCAM, BCAN, BDKRB1, BDKRB2, BEST2, BEST4, BMPR1A, BMPR2, BOC, BRS3
- BSG, BST1, BST2, BTC, BTLA, BTN1A1, BTN2A1, BTN2A2, BTN2A3P, BTN3A1, BTN3A2, BTN3A3, BTNL10P, BTNL3, BTNL9, C11orf24, C11orf87, C14orf132, C19orf18, C1orf159, C3AR1, C3orf80, C5AR1, C5AR2, CA12, CA14, CA4, CACHD1, CACNA1C, CACNA1G, CACNA1I, CACNG1, CACNG2, CACNG3, CACNG4, CACNG5, CACNG6, CACNG7, CACNG8, CADM1, CADM2, CADM3, CADM4, CALCR, CALCRL, CALHM2, CALHM5, CALY, CASD1, CASR
- CATSPERD, CATSPERE, CATSPERG, CCKAR, CCKBR, CCR1, CCR10, CCR2, CCR3, CCR4, CCR5, CCR6, CCR7, CCR8, CCR9, CCRL2, CD101, CD109, CD14, CD151, CD160, CD163, CD163L1, CD164, CD164L2, CD177, CD180, CD19, CD1A, CD1B, CD1C, CD1D, CD1E, CD2, CD200, CD200R1, CD200R1L, CD22, CD226, CD24, CD244, CD248, CD27, CD274, CD276, CD28, CD300A, CD300C, CD300E, CD300LD
- CD300LF, CD300LG, CD302, CD320, CD33, CD34, CD36, CD37, CD38, CD3D, CD3G, CD4, CD40, CD40LG, CD44, CD46, CD47, CD48, CD5, CD52, CD53, CD55, CD58, CD59, CD6, CD63, CD68, CD69, CD7, CD70, CD74, CD79A, CD79B, CD80, CD82, CD83, CD84, CD86, CD8A, CD8B, CD8B2, CD9, CD93, CD96, CDCP1, CDH1, CDH10, CDH11, CDH12, CDH13
- CDH15, CDH16, CDH17, CDH18, CDH19, CDH2, CDH20, CDH22, CDH23, CDH24, CDH26, CDH3, CDH4, CDH5, CDH6, CDH7, CDH8, CDH9, CDHR1, CDHR2, CDHR3, CDHR4, CDHR5, CDON, CEACAM1, CEACAM19, CEACAM20, CEACAM21, CEACAM3, CEACAM4, CEACAM5, CEACAM6, CEACAM7, CEACAM8, CELSR1, CELSR2, CELSR3, CFC1, CHL1, CHODL, CHPT1, CHRM1, CHRM2, CHRM3, CHRM4, CHRM5, CHRNA1, CHRNA10, CHRNA2, CHRNA3
- CHRNA4, CHRNA5, CHRNA6, CHRNA7, CHRNA9, CHRNB1, CHRNB2, CHRNB3, CHRNB4, CHRND, CHRNE, CHRNG, CLCA2, CLCA4, CLCNKB, CLDN1, CLDN10, CLDN11, CLDN12, CLDN15, CLDN16, CLDN18, CLDN19, CLDN2, CLDN20, CLDN22, CLDN24, CLDN3, CLDN4, CLDN6, CLDN7, CLDN8, CLDN9, CLDND1, CLEC12A, CLEC12B, CLEC14A, CLEC17A, CLEC1A, CLEC1B, CLEC2D, CLEC4G, CLEC4M, CLEC5A, CLEC7A, CLEC9A, CLMP, CLN3, CLRN1, CLRN2
- CLSTN1, CLSTN2, CLSTN3, CLTRN, CMKLR1, CMKLR2, CNNM2, CNNM3, CNNM4, CNR1, CNR2, CNTFR, CNTN1, CNTN2, CNTN3, CNTN4, CNTN5, CNTN6, CNTNAP1, CNTNAP2, CNTNAP3, CNTNAP3B, CNTNAP4, CNTNAP5, CORIN, CPD, CPM, CR1, CR2, CRB1, CRB2, CRB3, CRHR1, CRHR2, CRIM1, CRIPTO, CRLF2, CRTAM, CSF1, CSF1R, CSF2RA, CSF2RB, CSF3R, CSMD1, CSMD2, CSPG4, CSPG5, CTLA4, CTNS, CUZD1
- CX3CL1, CX3CR1, CXADR, CXCL16, CXCR1, CXCR2, CXCR3, CXCR4, CXCR5, CXCR6, CYBB, CYSLTR1, CYSLTR2, DAG1, DAGLA, DAGLB, DCBLD1, DCBLD2, DCC, DCHS1, DCHS2, DCSTAMP, DCT, DDR1, DDR2, DGCR2, DISP1, DISP2, DISP3, DLK1, DLK2, DLL1, DLL3, DLL4, DNER, DPEP1, DPEP2, DPEP3, DPP10, DPP4, DPP6, DRD1, DRD2, DRD3, DRD4, DRD5, DSC1, DSC2, DSC3, DSCAM
- DSCAML1, DSG1, DSG2, DSG3, DSG4, DUOX1, DUOX2, DUOXA1, DYNAP, EBP, ECE1, ECSCR, EDA, EDA2R, EDAR, EDNRA, EDNRB, EFNA1, EFNA2, EFNA3, EFNA4, EFNA5, EFNB1, EFNB2, EFNB3, EGF, EGFR, ELAPOR1, ELAPOR2, ELFN1, ELFN2, EMB, EMCN, EMP1, EMP2, EMP3, ENG, ENPEP, ENPP1, ENPP4, ENPP5, ENPP6, ENTPD1, ENTPD3, ENTREP3, EPCAM, EPGN, EPHA1, EPHA10, EPHA2
- EPHA3, EPHA4, EPHA5, EPHA6, EPHA7, EPHA8, EPHB1, EPHB2, EPHB3, EPHB4, EPHB6, EPOR, EQTN, ERBB2, ERBB3, ERBB4, EREG, ERMAP, ERMP1, ERVFC1, ERVFRD-1, ERVK-18, ERVK-19, ERVK-21, ERVK-24, ERVK-25, ERVK-6, ERVK-7, ERVK-8, ERVK-9, ERVK13-1, ERVMER34-1, ERVPABLB-1, ERVS71-1, ERVV-1, ERVV-2, ERVW-1, ESAM, ESYT3, EVA1C, EVC2, EVI2A, EVI2B, F11R, F2R, F2RL1, F2RL2, F2RL3, F3, FAIM2
- FAM171A1, FAM171A2, FAM171B, FAM174A, FAM174B, FAM187B, FAP, FAS, FASLG, FAT1, FAT2, FAT3, FAT4, FCAMR, FCAR, FCER1A, FCGR1A, FCGR1BP, FCGR2A, FCGR2B, FCGR2C, FCGR3A, FCGR3B, FCGRT, FCRL1, FCRL2, FCRL3, FCRL4, FCRL5, FCRL6, FFAR1, FFAR2, FFAR3, FFAR4, FGFR1, FGFR2, FGFR3, FGFR4, FGFRL1, FKRP, FLRT1, FLRT2, FLRT3, FLT1, FLT3, FLT3LG, FLT4, FLVCR1, FLVCR2, FNDC10
- FNDC4, FNDC5, FNDC9, FOLH1, FOLR1, FOLR2, FPR1, FPR2, FPR3, FRAS1, FREM2, FRRS1, FSHR, FURIN, FZD1, FZD10, FZD2, FZD3, FZD4, FZD5, FZD6, FZD7, FZD8, FZD9, GABBR1, GABBR2, GABRA1, GABRA2, GABRA3, GABRA4, GABRA5, GABRA6, GABRB1, GABRB2, GABRB3, GABRD, GABRE, GABRG1, GABRG2, GABRG3, GABRP, GABRQ, GABRR1, GABRR2, GABRR3, GALR1, GALR2, GALR3, GAS1, GCGR
- GDPD2, GDPD5, GFRA1, GFRA2, GFRA3, GFRA4, GFRAL, GFY, GGT1, GGT3P, GGT7, GHR, GHRHR, GHSR, GINM1, GIPR, GJA1, GJA3, GJA4, GJB1, GJB2, GJB3, GJB4, GJB5, GJB6, GJB7, GJC2, GJC3, GJD2, GLDN, GLIPR1, GLMP, GLP1R, GLP2R, GLRA1, GLRA2, GLRA3, GLRB, GML, GNRHR, GNRHR2, GP1BA, GP1BB, GP2, GP5, GP6, GPA33, GPBAR1, GPC1, GPC2
- GPC3, GPC4, GPC5, GPC6, GPER1, GPIHBP1, GPM6A, GPM6B, GPNMB, GPR101, GPR107, GPR108, GPR119, GPR12, GPR132, GPR137, GPR137B, GPR137C, GPR139, GPR141, GPR142, GPR143, GPR146, GPR148, GPR149, GPR15, GPR150, GPR151, GPR152, GPR153, GPR155, GPR156, GPR157, GPR158, GPR160, GPR161, GPR162, GPR17, GPR171, GPR173, GPR174, GPR176, GPR179, GPR18, GPR180, GPR182, GPR183, GPR19, GPR20, GPR21
- GPR22, GPR25, GPR26, GPR27, GPR3, GPR31, GPR32, GPR32P1, GPR33, GPR34, GPR35, GPR37, GPR37L1, GPR39, GPR4, GPR42, GPR45, GPR50, GPR52, GPR55, GPR6, GPR61, GPR62, GPR63, GPR65, GPR68, GPR75, GPR78, GPR82, GPR83, GPR84, GPR85, GPR87, GPR88, GPRC5A, GPRC5B, GPRC5C, GPRC5D, GPRC6A, GRAMD1B, GRIA1, GRIA2, GRIA3, GRIA4, GRID1, GRID2, GRIK1, GRIK2, GRIK3, GRIK4
- GRIK5, GRIN1, GRIN2A, GRIN2B, GRIN2C, GRIN2D, GRIN3A, GRIN3B, GRM1, GRM2, GRM3, GRM4, GRM5, GRM6, GRM7, GRM8, GRPR, GSG1, GSG1L, GSG1L2, GUCY2C, GYPA, GYPC, HAVCR1, HAVCR2, HBEGF, HCAR1, HCAR2, HCAR3, HCRTR1, HCRTR2, HEG1, HEPACAM, HEPACAM2, HEPH, HEPHL1, HERVK, HFE, HHLA2, HIDE1, HJV, HLA-A, HLA-B, HLA-C, HLA-DMA, HLA-DMB, HLA-DOA, HLA-DOB, HLA-DPA1, HLA-DPB1
- HLA-DQA1, HLA-DQA2, HLA-DQB1, HLA-DQB2, HLA-DRA, HLA-DRB1, HLA-DRB3, HLA-DRB4, HLA-DRB5, HLA-E, HLA-F, HLA-G, HLA-H, HM13, HRH1, HRH2, HRH3, HRH4, HTR1A, HTR1B, HTR1D, HTR1E, HTR1F, HTR2A, HTR2B, HTR2C, HTR3A, HTR3B, HTR3C, HTR3D, HTR3E, HTR4, HTR5A, HTR6, HTR7, HYAL2, ICAM1, ICAM2, ICAM3, ICAM4, ICAM5, ICOS, ICOSLG, IFNAR1, IFNAR2, IFNGR1, IFNGR2, IFNLR1, IGDCC3, IGDCC4
- IGF1R, IGF2R, IGFLR1, IGSF1, IGSF11, IGSF3, IGSF5, IGSF6, IGSF8, IGSF9, IGSF9B, IL10RA, IL10RB, IL11RA, IL12RB1, IL12RB2, IL13RA1, IL13RA2, IL15RA, IL17RA, IL17RB, IL17RC, IL17RD, IL17RE, IL18R1, IL18RAP, IL1R1, IL1R2, IL1RAP, IL1RAPL1, IL1RAPL2, IL1RL1, IL1RL2, IL20RA, IL20RB, IL21R, IL22RA1, IL23R, IL27RA, IL2RA, IL2RB, IL2RG, IL31RA, IL3RA, IL4R, IL5RA, IL6R, IL6ST, IL7R, IL9R
- ILDR1, IMPG2, INSR, INSRR, IRAG1, ISLR2, ITFG1, ITGA1, ITGA10, ITGA11, ITGA2, ITGA2B, ITGA3, ITGA4, ITGA5, ITGA6, ITGA7, ITGA8, ITGA9, ITGAD, ITGAE, ITGAL, ITGAM, ITGAV, ITGAX, ITGB1, ITGB2, ITGB3, ITGB4, ITGB5, ITGB6, ITGB7, ITGB8, ITLN1, ITM2B, ITM2C, IZUMO1, IZUMO1R, IZUMO3, JAG1, JAG2, JAM2, JAM3, JAML, KCNA3, KCNG4, KCNJ12, KCNJ3, KCNJ4, KCNK18
- KCNK5, KCNMB1, KCNMB2, KCNMB3, KCNMB4, KCNS1, KCNV2, KCT2, KDR, KEL, KIAA0319, KIAA1549L, KIR2DL1, KIR2DL2, KIR2DL3, KIR2DL4, KIR2DL5A, KIR2DL5B, KIR2DS1, KIR2DS2, KIR2DS3, KIR2DS4, KIR2DS5, KIR3DL1, KIR3DL2, KIR3DL3, KIR3DS1, KIRREL1, KIRREL2, KIRREL3, KISS1R, KIT, KITLG, KL, KLRB1, KLRC1, KLRC2, KLRC3, KLRF1, KLRF2, KLRG1, KLRK1, KREMEN1, KREMEN2, L1CAM, LAG3, LAIR1, LAMP1, LAMP2, LAMP3
- LAMP5, LAYN, LCT, LDLR, LDLRAD3, LDLRAD4, LEPR, LGR4, LGR5, LGR6, LHCGR, LHFPL1, LHFPL4, LHFPL5, LHFPL7, LIFR, LILRA1, LILRA2, LILRA4, LILRA5, LILRA6, LILRB1, LILRB2, LILRB3, LILRB5, LIM2, LINGO1, LINGO2, LINGO3, LINGO4, LMAN2, LMAN2L, LMBR1, LMBR1L, LMBRD1, LMBRD2, LNPEP, LPAR1, LPAR2, LPAR3, LPAR4, LPAR5, LPAR6, LPL, LRFN1, LRFN2, LRFN3, LRFN4, LRFN5, LRIG1
- LRIG2, LRIG3, LRIT1, LRIT2, LRIT3, LRP1, LRP10, LRP11, LRP12, LRP1B, LRP2, LRP3, LRP4, LRP5, LRP6, LRP8, LRRC15, LRRC19, LRRC24, LRRC25, LRRC32, LRRC37A, LRRC37A2, LRRC37A3, LRRC37B, LRRC38, LRRC3B, LRRC4, LRRC4B, LRRC4C, LRRC52, LRRN1, LRRN2, LRRN3, LRRN4, LRRN4CL, LRRTM2, LRRTM3, LRRTM4, LRTM1, LRTM2, LSAMP, LSMEM1, LTB4R, LTB4R2, LTBR, LTK, LY6D, LY6E, LY6G6C
- LY6G6D, LY6G6F, LY6H, LY6K, LY75, LY9, LYNX1, LYPD1, LYPD2, LYPD3, LYPD4, LYPD5, LYPD6B, LYPD8, LYSMD3, LYVE1, M6PR, MAG, MALRD1, MAMDC4, MANSC1, MANSC4, MAS1, MAS1L, MC1R, MC2R, MC3R, MC4R, MC5R, MCAM, MCHR1, MCHR2, MDGA1, MDGA2, MEGF10, MEGF11, MEGF8, MEGF9, MELTF, MEP1A, MEP1B, MERTK, MET, MFAP3, MFAP3L, MFRP, MFSD11, MFSD12, MFSD14A, MFSD2A
- MFSD2B, MFSD4A, MFSD4B, MFSD5, MFSD6, MFSD6L, MICA, MICB, MILR1, MIP, MLNR, MME, MMEL1, MMP14, MMP16, MMP17, MMP25, MOG, MOSMO, MPEG1, MPIG6B, MPL, MPZ, MPZL1, MPZL2, MPZL3, MR1, MRC1, MRC2, MRGPRD, MRGPRE, MRGPRF, MRGPRG, MRGPRX1, MRGPRX2, MRGPRX3, MRGPRX4, MS4A1, MS4A15, MS4A6A, MSLN, MSLNL, MSR1, MST1R, MTNR1A, MTNR1B, MUC1, MUC12, MUC13, MUC15
- MUC16, MUC17, MUC21, MUC22, MUC3A, MUC3B, MUC4, MUCL3, MUSK, MXRA8, MYADM, MYADML2, MYOF, NAALADL1, NAGPA, NALCN, NCAM1, NCAM2, NCMAP, NCR1, NCR2, NCR3, NCR3LG1, NCSTN, NECTIN1, NECTIN2, NECTIN3, NECTIN4, NEGR1, NEMP1, NEO1, NETO1, NETO2, NFAM1, NFASC, NGFR, NIPAL1, NIPAL2, NIPAL3, NIPAL4, NKAIN1, NKAIN2, NKAIN3, NLGN1, NLGN2, NLGN3, NLGN4X, NLGN4Y, NMBR, NMUR1
- NMUR2, NOTCH1, NOTCH2, NOTCH3, NOTCH4, NOX4, NPBWR1, NPBWR2, NPC1, NPC1L1, NPFFR1, NPFFR2, NPHS1, NPR1, NPR2, NPR3, NPSR1, NPTN, NPY1R, NPY2R, NPY4R, NPY5R, NPY6R, NRCAM, NRG1, NRG2, NRG4, NRN1, NRN1L, NRP1, NRP2, NRROS, NRXN1, NRXN2, NRXN3, NT5E, NTM, NTNG1, NTNG2, NTRK1, NTRK2, NTRK3, NTSR1, NTSR2, NUP210, NUP210L, OLR1, OMG, OPALIN, OPCML
- OPN1LW, OPN1MW, OPN1SW, OPN3, OPN4, OPN5, OPRD1, OPRK1, OPRL1, OPRM1, OR10A2, OR10A3, OR10A4, OR10A5, OR10A6, OR10A7, OR10AC1, OR10AD1, OR10AG1, OR10C1, OR10D3, OR10D4P, OR10G2, OR10G3, OR10G4, OR10G6, OR10G7, OR10G8, OR10G9, OR10H1, OR10H2, OR10H3, OR10H4, OR10H5, OR10J1, OR10J3, OR10J4, OR10J5, OR10J6P, OR10K1, OR10K2, OR10P1, OR10Q1, OR10R2, OR10S1, OR10T2, OR10V1, OR10W1, OR10X1, OR10Z1
- OR11A1, OR11G2, OR11H1, OR11H12, OR11H2, OR11H4, OR11H6, OR11H7, OR11L1, OR12D2, OR12D3, OR13A1, OR13C2, OR13C3, OR13C4, OR13C5, OR13C6P, OR13C8, OR13C9, OR13D1, OR13F1, OR13G1, OR13H1, OR13J1, OR14A16, OR14A2, OR14C36, OR14I1, OR14J1, OR14K1, OR14L1, OR1A1, OR1A2, OR1B1, OR1C1, OR1D2, OR1D4, OR1D5, OR1E1, OR1E2, OR1E3, OR1F1, OR1F12P, OR1F2P, OR1G1, OR1I1, OR1J1, OR1J2, OR1J4, OR1K1
- OR1L1, OR1L3, OR1L4, OR1L6, OR1L8, OR1M1, OR1N1, OR1N2, OR1P1, OR1Q1, OR1S1, OR1S2, OR2A1, OR2A12, OR2A14, OR2A2, OR2A25, OR2A4, OR2A5, OR2A7, OR2AE1, OR2AG1, OR2AG2, OR2AJ1, OR2AK2, OR2AP1, OR2AT4, OR2B11, OR2B2, OR2B3, OR2B6, OR2B8, OR2C1, OR2C3, OR2D2, OR2D3, OR2F1, OR2F2, OR2G2, OR2G3, OR2G6, OR2H1, OR2H2, OR2I1, OR2J1, OR2J2, OR2J3, OR2K2, OR2L13, OR2L2
- OR2L3, OR2L5, OR2L8, OR2M2, OR2M3, OR2M4, OR2M5, OR2M7, OR2S2, OR2T1, OR2T10, OR2T11, OR2T12, OR2T2, OR2T27, OR2T29, OR2T3, OR2T33, OR2T34, OR2T35, OR2T4, OR2T5, OR2T6, OR2T7, OR2T8, OR2V1, OR2V2, OR2W1, OR2W3, OR2W6P, OR2Y1, OR2Z1, OR3A1, OR3A2, OR3A3, OR3A4P, OR4A15, OR4A16, OR4A47, OR4A4P, OR4A5, OR4A8, OR4B1, OR4C11, OR4C12, OR4C13, OR4C15, OR4C16, OR4C3, OR4C45
- OR4C46, OR4C5, OR4C6, OR4D1, OR4D10, OR4D11, OR4D2, OR4D5, OR4D6, OR4D9, OR4E1, OR4E2, OR4F15, OR4F17, OR4F21, OR4F3, OR4F4, OR4F5, OR4F6, OR4K1, OR4K13, OR4K14, OR4K15, OR4K17, OR4K2, OR4K3, OR4K5, OR4L1, OR4M1, OR4M2, OR4N2, OR4N4, OR4N5, OR4P4, OR4Q2, OR4Q3, OR4S1, OR4S2, OR4X1, OR4X2, OR51A2, OR51A4, OR51A7, OR51B2, OR51B4, OR51B5, OR51B6, OR51D1, OR51E1, OR51E2
- OR51F1, OR51F2, OR51G1, OR51G2, OR51H1, OR51I1, OR51I2, OR51J1, OR51L1, OR51M1, OR51Q1, OR51S1, OR51T1, OR51V1, OR52A1, OR52A4P, OR52A5, OR52B2, OR52B4, OR52B6, OR52D1, OR52E1, OR52E2, OR52E4, OR52E5, OR52E6, OR52E8, OR52H1, OR52I1, OR52I2, OR52J3, OR52K1, OR52K2, OR52L1, OR52L2P, OR52M1, OR52N1, OR52N2, OR52N4, OR52N5, OR52P1, OR52R1, OR52W1, OR52Z1P, OR56A1, OR56A3, OR56A4, OR56A5, OR56B1, OR56B2
- OR56B4, OR5A1, OR5A2, OR5AC1, OR5AC2, OR5AK2, OR5AK3P, OR5AL1, OR5AN1, OR5AP2, OR5AR1, OR5AS1, OR5AU1, OR5B12, OR5B17, OR5B2, OR5B21, OR5B3, OR5C1, OR5D13, OR5D14, OR5D16, OR5D18, OR5F1, OR5G3, OR5H1, OR5H14, OR5H15, OR5H2, OR5H6, OR5I1, OR5J2, OR5K1, OR5K2, OR5K3, OR5K4, OR5L1, OR5L2, OR5M1, OR5M10, OR5M11, OR5M3, OR5M8, OR5M9, OR5P2, OR5P3, OR5T1, OR5T2, OR5T3, OR5V1
- OR5W2, OR6A2, OR6B1, OR6B2, OR6B3, OR6C1, OR6C2, OR6C3, OR6C4, OR6C6, OR6C65, OR6C68, OR6C70, OR6C74, OR6C75, OR6C76, OR6F1, OR6J1, OR6K2, OR6K3, OR6K6, OR6M1, OR6N1, OR6N2, OR6P1, OR6Q1, OR6S1, OR6T1, OR6V1, OR6X1, OR6Y1, OR7A10, OR7A17, OR7A2P, OR7A5, OR7C1, OR7C2, OR7D2, OR7D4, OR7E24, OR7G1, OR7G2, OR7G3, OR8A1, OR8B12, OR8B2, OR8B3, OR8B4, OR8B8, OR8D1
- OR8D2, OR8D4, OR8G1, OR8G2P, OR8G3, OR8G5, OR8H1, OR8H2, OR8H3, OR8I2, OR8J1, OR8J2, OR8J3, OR8K1, OR8K3, OR8K5, OR8S1, OR8U1, OR8U3, OR8U8, OR8U9, OR9A1P, OR9A2, OR9A4, OR9G1, OR9G4, OR9G9, OR9I1, OR9K2, OR9Q1, OR9Q2, OSMR, OSTM1, OTOA, OTOP1, OTOP2, OXER1, OXGR1, OXTR, P2RX1, P2RX2, P2RX3, P2RX4, P2RX6, P2RX7, P2RY1, P2RY10, P2RY11, P2RY12, P2RY13
- P2RY14, P2RY2, P2RY4, P2RY6, P2RY8, PAM, PANX1, PANX2, PARM1, PCDH1, PCDH10, PCDH11X, PCDH11Y, PCDH12, PCDH15, PCDH17, PCDH18, PCDH19, PCDH20, PCDH7, PCDH8, PCDH9, PCDHA1, PCDHA10, PCDHA11, PCDHA12, PCDHA13, PCDHA2, PCDHA3, PCDHA4, PCDHA5, PCDHA6, PCDHA7, PCDHA8, PCDHA9, PCDHAC1, PCDHAC2, PCDHB1, PCDHB10, PCDHB11, PCDHB12, PCDHB13, PCDHB14, PCDHB15, PCDHB16, PCDHB2, PCDHB3, PCDHB4, PCDHB5, PCDHB6
- PCDHB7, PCDHB8, PCDHB9, PCDHGA1, PCDHGA10, PCDHGA11, PCDHGA12, PCDHGA2, PCDHGA3, PCDHGA4, PCDHGA5, PCDHGA6, PCDHGA7, PCDHGA8, PCDHGA9, PCDHGB1, PCDHGB2, PCDHGB3, PCDHGB4, PCDHGB5, PCDHGB6, PCDHGB7, PCDHGC3, PCDHGC4, PCDHGC5, PCNX1, PCNX2, PCSK5, PDCD1, PDCD1LG2, PDGFRA, PDGFRB, PEAR1, PECAM1, PGAP1, PGAP6, PHEX, PI16, PIEZO1, PIEZO2, PIGO, PIGR, PIGT, PIK3IP1, PILRA, PILRB, PKD1, PKD1L1, PKD1L2, PKD1L3
- PKD2, PKD2L1, PKDREJ, PKHD1, PKHD1L1, PLA2R1, PLAUR, PLB1, PLD5, PLET1, PLP1, PLPP1, PLPP2, PLPP3, PLPPR1, PLPPR4, PLPPR5, PLVAP, PLXDC1, PLXDC2, PLXNA1, PLXNA2, PLXNA3, PLXNA4, PLXNB1, PLXNB2, PLXNB3, PLXNC1, PLXND1, PMEL, PMEPA1, PODXL, PODXL2, POPDC1, PRIMA1, PRLHR, PRLR, PRND, PRNP, PROCR, PROKR1, PROKR2, PROM1, PROM2, PRPH2, PRRT3, PRSS21, PRSS41, PRSS8, PRTG
- PSCA, PSEN1, PSEN2, PTAFR, PTCH1, PTCHD1, PTCHD3, PTCHD4, PTCRA, PTGDR, PTGDR2, PTGER1, PTGER2, PTGER3, PTGER4, PTGFR, PTGFRN, PTGIR, PTH1R, PTH2R, PTK7, PTPRA, PTPRB, PTPRC, PTPRD, PTPRF, PTPRG, PTPRH, PTPRJ, PTPRK, PTPRM, PTPRN, PTPRN2, PTPRO, PTPRQ, PTPRR, PTPRS, PTPRT, PTPRU, PTPRZ1, PTTG1IP, PVR, QRFPR, QSOX1, QSOX2, RAET1E, RAET1G, RAET1L, RAMP2, RAMP3
- RECK, RELL1, RELT, RET, RGMA, RGMB, RGR, RHAG, RHBDF2, RHBDL2, RHCG, RHO, RNF128, RNF13, RNF130, RNF149, RNF150, RNF167, RNF43, RNFT1, ROBO1, ROBO2, ROBO3, ROR1, ROR2, ROS1, RPN1, RPRM, RPRML, RRH, RTN4R, RTN4RL1, RTN4RL2, RXFP1, RXFP2, RXFP3, RXFP4, RYK, S1PR1, S1PR2, S1PR3, S1PR4, S1PR5, SCAP, SCARA5, SCARB1, SCARF1, SCARF2, SCART1, SCN10A
- SCN11A, SCN1A, SCN1B, SCN2A, SCN2B, SCN3A, SCN3B, SCN4A, SCN4B, SCN5A, SCN7A, SCN8A, SCN9A, SCNN1A, SCNN1B, SCNN1D, SCNN1G, SCTR, SDC1, SDC2, SDK1, SDK2, SECTM1, SELE, SELL, SELP, SELPLG, SEMA4A, SEMA4B, SEMA4C, SEMA4D, SEMA4F, SEMA4G, SEMA5A, SEMA5B, SEMA6A, SEMA6B, SEMA6C, SEMA6D, SEMA7A, SERINC2, SERINC3, SERINC4, SERINC5, SEZ6, SEZ6L2, SGCA, SGCB, SGCD, SGCE
- SGCZ, SHISA4, SHISA6, SHISA7, SHISA8, SHISA9, SHISAL1, SIDT1, SIDT2, SIGIRR, SIGLEC1, SIGLEC10, SIGLEC11, SIGLEC12, SIGLEC14, SIGLEC15, SIGLEC16, SIGLEC5, SIGLEC6, SIGLEC7, SIGLEC8, SIGLEC9, SIGLECL1, SIRPA, SIRPB1, SIRPB2, SIRPG, SIT1, SLAMF1, SLAMF6, SLAMF7, SLAMF8, SLAMF9, SLC10A1, SLC10A2, SLC10A3, SLC10A4, SLC10A5, SLC10A6, SLC11A1, SLC11A2, SLC12A1, SLC12A2, SLC12A3, SLC12A4, SLC12A5, SLC12A6, SLC12A7, SLC12A8, SLC12A9
- SLC13A1, SLC13A2, SLC13A3, SLC13A4, SLC14A1, SLC14A2, SLC15A1, SLC15A2, SLC15A4, SLC15A5, SLC16A1, SLC16A12, SLC16A4, SLC16A5, SLC16A6, SLC16A7, SLC16A8, SLC17A1, SLC17A5, SLC17A9, SLC18A3, SLC19A1, SLC19A2, SLC19A3, SLC1A1, SLC1A2, SLC1A3, SLC1A4, SLC1A5, SLC1A6, SLC1A7, SLC20A2, SLC22A1, SLC22A11, SLC22A12, SLC22A13, SLC22A14, SLC22A15, SLC22A16, SLC22A17, SLC22A2, SLC22A20P, SLC22A23, SLC22A25, SLC22A3, SLC22A4, SLC22A5, SLC22A6, SLC22A7, SLC22A8
- SLC22A9, SLC23A1, SLC23A2, SLC24A2, SLC24A3, SLC24A4, SLC26A1, SLC26A2, SLC26A3, SLC26A4, SLC26A5, SLC26A6, SLC26A8, SLC26A9, SLC28A1, SLC28A2, SLC28A3, SLC29A1, SLC29A2, SLC29A3, SLC29A4, SLC2A1, SLC2A11, SLC2A12, SLC2A13, SLC2A14, SLC2A2, SLC2A3, SLC2A4, SLC2A5, SLC2A7, SLC2A8, SLC2A9, SLC30A1, SLC31A1, SLC34A1, SLC34A2, SLC34A3, SLC35A5, SLC35F4, SLC36A1, SLC36A2, SLC36A3, SLC36A4, SLC37A1, SLC38A1, SLC38A11, SLC38A2, SLC38A4, SLC38A5
- SLC38A8, SLC39A10, SLC39A12, SLC39A14, SLC39A2, SLC39A4, SLC39A5, SLC39A6, SLC39A8, SLC39A9, SLC3A1, SLC3A2, SLC40A1, SLC41A1, SLC41A2, SLC41A3, SLC43A1, SLC43A2, SLC43A3, SLC44A1, SLC44A2, SLC44A3, SLC44A4, SLC44A5, SLC45A2, SLC45A4, SLC46A1, SLC46A2, SLC46A3, SLC47A1, SLC49A3, SLC49A4, SLC4A1, SLC4A10, SLC4A4, SLC4A5, SLC4A7, SLC4A8, SLC51A, SLC51B, SLC52A1, SLC52A2, SLC52A3, SLC5A1, SLC5A10, SLC5A11, SLC5A12, SLC5A2, SLC5A3, SLC5A4
- SLC5A5, SLC5A6, SLC5A7, SLC5A8, SLC5A9, SLC66A1, SLC6A1, SLC6A11, SLC6A12, SLC6A13, SLC6A14, SLC6A15, SLC6A16, SLC6A18, SLC6A19, SLC6A2, SLC6A20, SLC6A3, SLC6A4, SLC6A5, SLC6A6, SLC6A7, SLC6A8, SLC6A9, SLC7A1, SLC7A10, SLC7A2, SLC7A3, SLC7A4, SLC7A5, SLC7A6, SLC7A9, SLC8A1, SLC8A2, SLC8A3, SLC9A1, SLC9A2, SLC9A3, SLC9A6, SLCO1A2, SLCO1B1, SLCO1B3, SLCO1B7, SLCO1C1, SLCO2A1, SLCO2B1, SLCO3A1, SLCO4A1, SLCO4C1, SLCO5A1
- SLCO6A1, SLITRK1, SLITRK2, SLITRK3, SLITRK4, SLITRK5, SLITRK6, SLURP2, SMO, SNHG28, SORCS1, SORCS2, SORCS3, SORL1, SORT1, SPACA1, SPACA4, SPAM1, SPINT2, SPN, SPNS2, SPNS3, SPPL2A, SPPL2B, SPPL2C, SPRN, SSPN, SSR1, SSTR1, SSTR2, SSTR3, SSTR4, SSTR5, STAB1, STAB2, STEAP4, STIM1, STIMATE, STS, STT3B, SUCNR1, SUCO, SUSD1, SUSD2, SUSD3, SUSD4, SUSD5, SUSD6, SV2A, SVOPL
- SYNPR, SYP, SYPL1, TAAR1, TAAR2, TAAR5, TAAR6, TAAR8, TAAR9, TACR1, TACR2, TACR3, TACSTD2, TARM1, TAS1R1, TAS1R2, TAS1R3, TAS2R1, TAS2R10, TAS2R14, TAS2R16, TAS2R19, TAS2R20, TAS2R3, TAS2R30, TAS2R38, TAS2R39, TAS2R4, TAS2R46, TAS2R7, TAS2R8, TAS2R9, TBXA2R, TCIRG1, TCTN2, TCTN3, TECTA, TECTB, TEK, TENM1, TENM2, TENM3, TENM4, TEX101, TFPI, TGFA, TGFBR1, TGFBR2, TGFBR3, TGOLN2
- THBD, THSD1, THSD7A, THSD7B, THY1, TIE1, TIGIT, TIMD4, TLR1, TLR10, TLR2, TLR3, TLR4, TLR5, TLR6, TLR7, TLR8, TLR9, TM4SF1, TM4SF18, TM4SF20, TM4SF4, TM4SF5, TM7SF3, TM9SF1, TM9SF2, TM9SF3, TM9SF4, TMC7, TMCO3, TMED7, TMEFF1, TMEFF2, TMEM104, TMEM106A, TMEM106B, TMEM108, TMEM114, TMEM116, TMEM123, TMEM131L, TMEM132A, TMEM132B, TMEM132C, TMEM132D, TMEM132E, TMEM140, TMEM145, TMEM150A, TMEM150B
- TMEM154, TMEM158, TMEM161A, TMEM171, TMEM178A, TMEM178B, TMEM179B, TMEM182, TMEM184A, TMEM204, TMEM213, TMEM217, TMEM219, TMEM225, TMEM231, TMEM245, TMEM25, TMEM255A, TMEM255B, TMEM26, TMEM30A, TMEM30CP, TMEM37, TMEM62, TMEM63A, TMEM63B, TMEM63C, TMEM67, TMEM87A, TMEM87B, TMEM8B, TMEM9, TMEM95, TMEM9B, TMIGD1, TMIGD2, TMIGD3, TMPRSS11B, TMPRSS11D, TMPRSS11E, TMPRSS13, TMPRSS15, TMPRSS5, TMPRSS6, TMX3, TMX4, TNFRSF10A, TNFRSF10C, TNFRSF10D, TNFRSF11A
- TNFRSF13B, TNFRSF14, TNFRSF17, TNFRSF18, TNFRSF19, TNFRSF1A, TNFRSF1B, TNFRSF21, TNFRSF25, TNFRSF4, TNFRSF8, TNFRSF9, TNFSF11, TNFSF13B, TNFSF15, TNFSF18, TNFSF4, TNFSF8, TP53I13, TPBG, TPBGL, TPO, TPRA1, TPSG1, TRABD2A, TRABD2B, TRAT1, TREH, TREM1, TREM2, TREML2, TRGC2, TRHDE, TRHR, TRIL, TRPV2, TRPV4, TRPV5, TRPV6, TSHR, TSPAN1, TSPAN11, TSPAN13, TSPAN14, TSPAN15, TSPAN17, TSPAN18, TSPAN2, TSPAN3, TSPAN31
- TSPAN33, TSPAN4, TSPAN5, TSPAN6, TSPAN7, TSPAN8, TSPAN9, TTYH1, TTYH2, TTYH3, TXNDC15, TYR, TYRO3, TYRP1, UBAC2, UGT8, ULBP1, ULBP2, ULBP3, UMOD, UMODL1, UNC5A, UNC5B, UNC5C, UNC5D, UNC93A, UNC93B1, UPK1A, UPK1B, UPK2, UPK3A, UPK3B, UPK3BL1, USH2A, UTS2R, VASN, VCAM1, VIPR1, VIPR2, VLDLR, VN1R1, VN1R2, VN1R3, VN1R4, VNN1, VNN2, VSIG1, VSIG10, VSIG10L, VSIG2
- VSIG8, VSIR, VSTM1, VSTM4, VSTM5, VTCN1, XCR1, XKR3, XPNPEP2, ZACN, ZAN, ZDHHC11, ZDHHC11B, ZDHHC5, ZFYVE27, ZNRF4, ZP1, ZP2, ZP3, ZP4, ZPLD1

Category: cell surface